MNXR181296: alcohol dehydrogenase [NAD(P)+]

Reaction: (S)-(-)-citronellol + NADP(+) = H(+) + (R)-(+)-citronellal + NADPH
Mass and charge balanced.
EC numbers: 1.1.1.71 (alcohol dehydrogenase [NAD(P)(+)])

The same reaction in each source database:
- ModelSEED rxn35961 (alcohol dehydrogenase [NAD(P)+]; ALCOHOL-DEHYDROGENASE-NADP+-RXN.c.metaexp.CPD-12885_CPD-7980_NADP_NADPH; alcohol dehydrogenase [NAD(P)]; alcohol:NAD(P)+ oxidoreductase; aldehyde reductase (NADPH/NADH); retinal reductase): NADP + (-)-Citronellol = NADPH + H+ + (R)-(+)-Citronellal
